hsa-miR-362-5p
Homo sapiens, DIANA-TarBase

Experimentally supported targets (45):
TOX4, NAV1, LHFPL2, PAPSS2, EDEM3, HSPG2, GPR107, HYCC2, MIDN, NBEA, JAK1, PKN2, SMURF2, ZNF12, CSPP1, USP7, RAP1GAP2, XPO6, G3BP2, CEP250, VPS13A, P3H1, LRRFIP2, GRM7, SMARCA5,
HNRNPK, ZNF439, RNF139, RPS12, DAZAP2, CHST12, TNFSF13B, CD53, CAPN2, PAM, KIAA0232, ETAA1, GSK3B, CSDE1, ZBTB37, ETFBKMT, TMEM167A, TRPS1, SPTLC2, SACK1F
